Type: small molecule
Organism: Homo sapiens

Curated causal relations that act on it:
- MAOA (Amine oxidase [flavin-containing] A) up-regulates the quantity of [this small molecule] by chemical modification.
  Evidence (PMID 20493079; Homo sapiens, brain): The selective monoamine oxidase inhibitors clorgyline and (−)-deprenyl were used to study the distribution of monoamine oxidase-A and -B (MAO-A, MAO-B) activities towards (−)-noradrenaline and (+),(−)-adrenaline in homogenates from seven different regions of human brain. Noradreanline and adrenaline were substrates for both forms of the enzyme in all regions studied.
- MAOB (Amine oxidase [flavin-containing] B) up-regulates the quantity of [this small molecule] by chemical modification.
  Evidence (PMID 20493079; Homo sapiens, brain): The selective monoamine oxidase inhibitors clorgyline and (−)-deprenyl were used to study the distribution of monoamine oxidase-A and -B (MAO-A, MAO-B) activities towards (−)-noradrenaline and (+),(−)-adrenaline in homogenates from seven different regions of human brain. Noradreanline and adrenaline were substrates for both forms of the enzyme in all regions studied.

Regulated entity: (R)-adrenaline
Identifier: CHEBI:28918